CHRNB3 (Homo sapiens): relations recorded in Comparative Toxicogenomics Database
This database curates links between chemicals and genes. Its gene-to-gene pairs are inferred by rule, often only because both genes are linked to the same chemical, so the cited papers may not show a direct effect.

CHRNB3 has its expression controlled by TP73.
CHRNB3 has its state changed by CXCL8 [PMID 25435355, 28238931]; HSPA1A [PMID 25435355, 31730894].
CHRNB3 is affected by 4,4'-sulfonyldiphenol [PMID 31601247]; AM-251 [PMID 16500647]; Resveratrol [PMID 23557933]; amiodarone [PMID 19774075]; amphotericin B [PMID 28534445]; atrazine [PMID 22378314]; benzo[a]pyrene [PMID 25435355, 27901495]; benzo[e]pyrene [PMID 30157460]; bisphenol A [PMID 31601247]; carmustine [PMID 15980968]; folic acid [PMID 21867686]; gold molecular entity [PMID 34973136]; methapyrilene [PMID 30157460]; sirolimus [PMID 21245298].